Pathway figure: Dual SMAD inhibition mechanism for neural induction of human pluripotent stem cells
Paper: Dual SMAD inhibition as a versatile platform in human pluripotent stem cell–based regenerative medicine and disease modeling. Lesly Puspita, et al. Mol Cells. 2025 Nov;48(11). PMC12581692, F1
Possible Homo sapiens genes, matched automatically to the figure's text: NODAL, SMAD3, SMAD2, SMAD1, SMAD5

Caption: Schematic representation of the dual SMAD inhibition mechanism for neural induction of human pluripotent stem cells. The TGF-β/Activin/Nodal pathway is inhibited by SB431542 through blockade of ALK4/5/7 receptors, while the BMP pathway is suppressed by Noggin, LDN193189, or dorsomorphin. Noggin inhibits BMP signaling by binding to BMP ligands and preventing their interaction with BMP receptors. In contrast, LDN193189 and dorsomorphin act downstream by directly inhibiting the BMP type I receptors ALK2/3/6. Together, these inhibitors prevent SMAD2/3 and SMAD1/5/8 phosphorylation, thereby blocking mesendodermal and pluripotency-associated transcriptional programs and promoting default neural induction
